MNXR137212: 3-hydroxyacyl-[acyl-carrier-protein] dehydrase

Reaction: 3-hydroxybutanoyl-acp (MNXM10021) = trans-but-2-enoyl-ACP (MNXM13097) + H2O (WATER)
Not balanced or not checked.

The same reaction in each source database:
- ModelSEED rxn12927 (3-hydroxyacyl-[acyl-carrier-protein] dehydrase; 3-hydroxyacyl-thioester dehydratase; FAS1_1_1): 3-hydroxybutanoyl-acp = H2O + trans-but-2-enoyl-ACP
- ModelSEED rxn39061 (3-hydroxyacyl-thioester dehydratase; 3-hydroxyacyl-[acyl-carrier-protein] dehydrase; HTD2_1): 3-hydroxybutanoyl-acp = H2O + trans-but-2-enoyl-ACP
